Lclat1 (Lysocardiolipin acyltransferase 1, Q3UN02), Mus musculus
============================================================

Lipid metabolism enzyme curated in SwissLipids (SLP:000000291). Curated reactions: 16.

1. (9Z)-octadecenoyl-CoA + 1',3'-bis-[1-acyl-2-hydroxy-sn-glycero-3-phospho]-glycerol => CoA + 1'-[1-acyl-2-(9Z)-octadecenoyl-sn-glycero-3-phospho],3'-[1-acyl,2-hydroxy-sn-glycero-3-phospho]-glycerol (RHEA:37616)
2. a monolysocardiolipin + (9Z)-octadecenoyl-CoA => 1'-[1,2-diacyl-sn-glycero-3-phospho],3'-[1-acyl,2-(9Z)-octadecenoyl-sn-glycero-3-phospho]-glycerol + CoA (RHEA:37612)
3. a monolysocardiolipin + (9Z,12Z)-octadecadienoyl-CoA => 1'-[1,2-diacyl-sn-glycero-3-phospho],3'-[1-acyl,2-(9Z,12Z)-octadecadienoyl-sn-glycero-3-phospho]-glycerol + CoA (RHEA:37676)
4. dodecanoyl-CoA + a monolysocardiolipin => CoA + 1'-[1,2-diacyl-sn-glycero-3-phospho],3'-[1-acyl,2-dodecanoyl-sn-glycero-3-phospho]-glycerol (RHEA:37680)
5. 1',3'-bis-[1-acyl-2-hydroxy-sn-glycero-3-phospho]-glycerol + dodecanoyl-CoA => 1'-[1-acyl-2-dodecanoyl-sn-glycero-3-phospho],3'-[1-acyl,2-hydroxy-sn-glycero-3-phospho]-glycerol + CoA (RHEA:37684)
6. 1-acyl-sn-glycero-3-phosphate + (9Z)-octadecenoyl-CoA => 1-acyl-2-(9Z-octadecenoyl)-sn-glycero-3-phosphate + CoA (RHEA:37428)
7. (9Z,12Z)-octadecadienoyl-CoA + 1',3'-bis-[1-acyl-2-hydroxy-sn-glycero-3-phospho]-glycerol => 1'-[1-acyl-2-(9Z,12Z)-octadecadienoyl-sn-glycero-3-phospho],3'-[1-acyl,2-hydroxy-sn-glycero-3-phospho]-glycerol + CoA (RHEA:37688)
8. 1',3'-bis-[1-acyl-2-hydroxy-sn-glycero-3-phospho]-glycerol + hexadecanoyl-CoA => CoA + 1'-[1-acyl-2-hexadecanoyl-sn-glycero-3-phospho],3'-[1-acyl,2-hydroxy-sn-glycero-3-phospho]-glycerol (RHEA:37692)
9. octadecanoyl-CoA + 1',3'-bis-[1-acyl-2-hydroxy-sn-glycero-3-phospho]-glycerol => CoA + 1'-[1-acyl-2-octadecanoyl-sn-glycero-3-phospho],3'-[1-acyl,2-hydroxy-sn-glycero-3-phospho]-glycerol (RHEA:37696)
10. octanoyl-CoA + a monolysocardiolipin => 1'-[1,2-diacyl-sn-glycero-3-phospho],3'-[1-acyl,2-octanoyl-sn-glycero-3-phospho]-glycerol + CoA (RHEA:38624)
11. 1',3'-bis-[1-acyl-2-hydroxy-sn-glycero-3-phospho]-glycerol + octanoyl-CoA => 1'-[1-acyl-2-octanoyl-sn-glycero-3-phospho],3'-[1-acyl,2-hydroxy-sn-glycero-3-phospho]-glycerol + CoA (RHEA:38628)
12. a monolysocardiolipin + hexadecanoyl-CoA => CoA + 1'-[1,2-diacyl-sn-glycero-3-phospho],3'-[1-acyl,2-hexadecanoyl-sn-glycero-3-phospho]-glycerol (RHEA:38632)
13. (5Z,8Z,11Z,14Z)-eicosatetraenoyl-CoA + a monolysocardiolipin => CoA + 1'-[1,2-diacyl-sn-glycero-3-phospho],3'-[1-acyl,2-(5Z,8Z,11Z,14Z)-eicosatetraenoyl-sn-glycero-3-phospho]-glycerol (RHEA:38636)
14. (5Z,8Z,11Z,14Z)-eicosatetraenoyl-CoA + 1',3'-bis-[1-acyl-2-hydroxy-sn-glycero-3-phospho]-glycerol => 1'-[1-acyl-2-(5Z,8Z,11Z,14Z)-eicosatetraenoyl-sn-glycero-3-phospho],3'-[1-acyl,2-hydroxy-sn-glycero-3-phospho]-glycerol + CoA (RHEA:38640)
15. 1 1-acyl-sn-glycero-3-phospho-1D-myo-inositol + 1 octadecanoyl-CoA => 1 CoA + 1 1-acyl-2-octadecanoyl-sn-glycero-3-phospho-(1D-myo-inositol) (RHEA:43961)
16. 1 2-acyl-sn-glycero-3-phospho-1D-myo-inositol + 1 octadecanoyl-CoA => 1 CoA + 1 1-octadecanoyl-2-acyl-sn-glycero-3-phospho-(1D-myo-inositol) (RHEA:43965)